Reaction: Dag hs 18 2 18 2 + ATP = Pa hs 18 2 18 2 + ADP
Not balanced or not checked.
Compounds:
- Dag hs 18 2 18 2 (MNXM146139; biggM:dag_hs_18_2_18_2)
- ATP (MNXM3; chebi:30616), C10H12N5O13P3, charge -4, SMILES NC1=NC=NC2=C1N=CN2[C@@H]1O[C@H](COP(=O)([O-])OP(=O)([O-])OP(=O)([O-])[O-])[C@@H](O)[C@H]1O
- Pa hs 18 2 18 2 (MNXM147256; biggM:pa_hs_18_2_18_2)
- ADP (MNXM40333; chebi:456216), C10H12N5O10P2, charge -3, SMILES NC1=NC=NC2=C1N=CN2[C@@H]1O[C@H](COP(=O)([O-])OP(=O)([O-])[O-])[C@@H](O)[C@H]1O

The same reaction in each source database:
- BiGG: ATP C10H12N5O13P3 + Dag hs 18 2 18 2[c] = ADP C10H12N5O10P2 + H+ + Pa hs 18 2 18 2[c]

Names: DAGK hs 18 2 18 2

Source identifiers: BiGG DAGK_hs_18_2_18_2
MetaNetX MNXR97128
